FAD biosynthesis in Arabidopsis thaliana (Mouse-ear cress)

Class: Cofactor biosynthesis

Sub-pathway: FAD from FMN
Step 1 of 1: Bifunctional cytosolic FAD synthase/FAD diphosphatase-like, gene FADS1 (At5g03430), UniProt Q9LZE4, EC 2.7.7.2
  FMN + ATP + H(+) = FAD + diphosphate [RHEA:17237] PMID:36273586
  Cofactors: Zn(2+), Mg(2+), Co(2+)
  Location: Cytoplasm, cytosol
  Function: Catalyzes the adenylation of flavin mononucleotide (FMN) to form flavin adenine dinucleotide (FAD) coenzyme (PubMed:36273586). Does not exhibit FAD diphosphatase activity but may stably bind FAD non-catalytically (PubMed:36273586).
  Evidence for the pathway: experimental (PMID:36273586)
Step 1 of 1: FAD synthetase 1, chloroplastic, gene RIBF1 (At5g23330), UniProt Q9FMW8, EC 2.7.7.2
  FMN + ATP + H(+) = FAD + diphosphate [RHEA:17237] PMID:18713732
  Cofactors: Mg(2+)
  Location: Plastid, chloroplast
  Function: Catalyzes the adenylation of flavin mononucleotide (FMN) to form flavin adenine dinucleotide (FAD) coenzyme.
  Evidence for the pathway: experimental (PMID:18713732)
Step 1 of 1: FAD synthetase 2, chloroplastic, gene RIBF2 (At5g08340), UniProt Q8VZR0, EC 2.7.7.2
  FMN + ATP + H(+) => FAD + diphosphate [RHEA:17237] PMID:18713732
  Cofactors: Mg(2+)
  Location: Plastid, chloroplast
  Evidence for the pathway: experimental (PMID:18713732)
